Curated chemical-gene interactions, Comparative Toxicogenomics Database
Organism: Ovis aries

Interactions in context:
- [Dichlorvos co-treated with the compound] results in decreased activity of ACHE protein (PMID 4024446)

Compound: crotoxyphos (MeSH C000518)
